MDM4 (Mdm4 p53 binding protein homolog (mouse))
Signalling relations curated in SPIKE. Organism: Homo sapiens.

- Upstream: USP7 activates (+) MDM4 by deubiqitination [Meulmeester 2005, PMID 15916963]
- Upstream: ATM inhibits (-) MDM4 by phosphorylation. S403 [Pereg 2005, PMID 15788536]
- Upstream: MDM2 inhibits (-) MDM4 by ubiquitination [Kawai 2003, PMID 12963717]
- Upstream: ABL1 inhibits (-) MDM4 by phosphorylation [Zuckerman 2009, PMID 19075013] [Colicelli 2010, PMID 20841568]
- Downstream: MDM4 inhibits (-) TP53 by physical interaction [Kawai 2003, PMID 12963717]
- Interacts with: CSNK1A1 (IP) [PMID 16511560]; TP53 (IP) [PMID 15604276, 16713569]; MDM2 (Y2H) [PMID 15604276, 17145710]; CHEK1 [PMID 16511572]; UBC [PMID 17110929]; KPNA3 [PMID 16511560]; RB1 (IP) [PMID 16510145]; YWHAB (IP) [PMID 16511560]; YWHAH (IP) [PMID 16511560]; YWHAZ (IP) [PMID 16511560]; YWHAE (IP) [PMID 16511560]; YWHAG (IP) [PMID 16511560]; SFN (IP) [PMID 16511572]